Pathway figure: BRAF mutations in the context of mitogen‐activated protein kinase (MAPK) molecular alterations
Paper: Targeting BRAF‐Mutant Non‐Small Cell Lung Cancer: From Molecular Profiling to Rationally Designed Therapy. Christina S. Baik, et al. Oncologist. 2017 Jul;22(7):786-796. PMC5507646, Figure 1
Possible Homo sapiens genes, matched automatically to the figure's text: EGFR, ROS1, KRAS, BRAF

Caption: BRAF mutations in the context of mitogen‐activated protein kinase (MAPK) molecular alterations. The approximate observed frequencies of common driver mutations in the MAPK pathway in lung cancer are shown on the left of the figure. BRAF valine at codon 600 (V600E) mutations leading to constitutive activation of BRAF are relatively rare, occurring in 1%–2% of lung cancers. For patients with activating BRAF mutations, direct inhibition of BRAF alone or in combination with downstream MEK inhibition is currently under clinical evaluation. Notable BRAF and MEK inhibitors under development are depicted on the right.Abbreviations: BRAF, B‐Raf proto‐oncogene, serine/threonine kinase; EGFR, epidermal growth factor receptor; ERK, extracellular signal‐regulated kinase; HER2, human epidermal growth factor receptor 2; KRAS, KRAS proto‐oncogene, GTPase; MEK, mitogen‐activated protein kinase kinase; MET, MET proto‐oncogene, receptor tyrosine kinase; NRAS, NRAS proto‐oncogene, GTPase; ROS, ROS proto‐oncogene 1, receptor tyrosine kinase.
